# Serine/threonine-protein kinase PLK4 (gene PLK4, UniProt O00444, HMDBP01289, locus 4q28); also called PLK-4, Polo-like kinase 4, Serine/threonine-protein kinase 18, Serine/threonine-protein kinase Sak

Organism: Homo sapiens
Type: enzyme
EC: 2.7.11.21
Location: Nucleus; Cytoplasm; nucleolus; cytoskeleton; centrosome; centriole; Cleavage furrow
General function: Involved in protein binding
Specific function: Serine/threonine-protein kinase that plays a central role in centriole duplication. Able to trigger procentriole formation on the surface of the parental centriole cylinder, leading to the recruitment of centriole biogenesis proteins such as SASS6, CENPJ/CPAP, CP110, CEP135 and gamma-tubulin. When overexpressed, it is able to induce centrosome amplification through the simultaneous generation of multiple procentrioles adjoining each parental centriole during S phase. Its central role in centriole replication suggests a posible role in tumorigenesis, centrosome aberrations being frequently observed in tumors. Also involved in trophoblast differentiation by phosphorylating HAND1, leading to disrupt the interaction between HAND1 and MDFIC and activate HAND1. Phosphorylates CDC25C and CHEK2/CHK2
Domains: Pkinase (PF00069), POLO_box (PF00659)

## Associated metabolites
Adenosine triphosphate; ADP

## Gene Ontology
Function: protein tyrosine kinase activity; kinase activity; atp binding; protein binding; protein serine/threonine kinase activity; adenyl ribonucleotide binding; adenyl nucleotide binding; purine nucleoside binding; nucleoside binding; transferase activity, transferring phosphorus-containing groups; transferase activity; catalytic activity; protein kinase activity; binding
Process: cellular metabolic process; phosphorus metabolic process; phosphate metabolic process; phosphorylation; metabolic process; protein amino acid phosphorylation

## References
PMID 14702039, PMID 15489334, PMID 18691976, PMID 19369195, PMID 17344846, PMID 19164942, PMID 11489907, PMID 8260651, PMID 1311287, PMID 16326102, PMID 16244668, PMID 15967108, PMID 17681131, PMID 18239451, PMID 19454482